Type: synthetic organic, approved drug

Targets:
1. CYP8A1 [PTGIS] (inhibitor, inhibition; human; PMID 824685)
2. lysine demethylase 1A [KDM1A] (inhibitor, inhibition; pIC50 4.4; human; PMID 23386436)
3. Monoamine oxidase A [MAOA] (inhibitor, inhibition; pIC50 4.7; human; PMID 15110846)
4. Monoamine oxidase B [MAOB] (inhibitor, inhibition, non-selective; pIC50 4.7; human; PMID 15110846)

Ligand: tranylcypromine